Schematic model was proposed to describe the SF-based cell-derived ECM-modified scaffold promote cardiogenesis through the B1 integrin-dependent TGFB1 signaling pathway
Cell-derived extracellular matrix-coated silk fibroin scaffold for cardiogenesis of brown adipose stem cells through modulation of TGF-β pathway. Wei Liu, et al. Regen Biomater. 2020 Aug;7(4):403-412. PMC7415001, F7

A schematic model was proposed to describe the SF-based cell-derived ECM-modified scaffold promote cardiogenesis through the β1 integrin-dependent TGF-β1 signaling pathway

Possible Homo sapiens genes, matched automatically to the figure's text: MMRN1, TGFB1, SMAD2, SMAD3
